Protein-protein interaction network of the DEGs
Identification of gene markers associated with metastasis in clear cell renal cell carcinoma. Hailing Yang, et al. Oncol Lett. 2017 Jun;13(6):4755-4761. PMC5453167, F2

Protein-protein interaction network of the DEGs. Blue arrowheads and orange triangles represent the downregulated and upregulated genes, respectively. Green squares represent downregulated genes involved in the signaling pathway of renal cell carcinoma.

Possible Homo sapiens genes, matched automatically to the figure's text: PSMD4, MCHR2, EHMT2, ETS1, JUN, PTPN11, EFCAB6, MORC1
Possible Mus musculus genes, matched automatically to the figure's text: Psmd4, Ehmt2, Ets1, Jun, Ptpn11, Efcab6, Morc1
